VPS41 (vacuolar protein sorting 41 homolog (S. cerevisiae))
Signalling relations curated in SPIKE. Organism: Homo sapiens.

Interacts with: ZNF512B (Y2H) [PMID 15231748]